Organism: multiple species (generic pathway)

Steps (the source gives no order; links and order are inferred where one step's product is used by another):

Step 1. State transition
Equation: N-acetylneuraminate -> pyruvate + N-acetylmannosamine
Catalysed by: N-acetylneuraminate lyase
Where:
  N-acetylneuraminate lyase: family of Homo sapiens NPL; Anopheles gambiae 1269533; Bos taurus NPL; Escherichia coli K-12 nanA; Fusobacterium nucleatum subsp. nucleatum ATCC 25586 nanA; Macaca mulatta NPL; Mus musculus Npl; Pan troglodytes NPL; Rattus norvegicus Npl; Trichomonas vaginalis G3 TVAG_044970
Leads to: step 2

Step 2. State transition
Equation: ATP + N-acetylmannosamine -> ADP + N-acetyl-D-mannosamine-6-phosphate
Catalysed by: N-acetylmannosamine kinase
Where:
  N-acetylmannosamine kinase: family of Escherichia coli K-12 nanK; Fusobacterium nucleatum subsp. nucleatum ATCC 25586 FN1474
Leads to: step 3

Step 3. State transition
Equation: N-acetyl-D-mannosamine-6-phosphate -> N-acetyl-D-glucos-amine-6-phosphate
Catalysed by: N-acetylmannosamine-6-phospate epimerase
Leads to: step 4

Step 4. State transition
Equation: H2O + N-acetyl-D-glucos-amine-6-phosphate -> D-glucosamine-6-phosphate + acetate
Catalysed by: N-acetylglucosamine-6-phosphate deacetylase
Where:
  N-acetylglucosamine-6-phosphate deacetylase: family of Homo sapiens AMDHD2; Anopheles gambiae 1273617; Bacillus subtilis subsp. subtilis str. 168 nagA; Bos taurus AMDHD2; Caenorhabditis elegans F59B2.3; Candida albicans SC5314 DAC1; Deinococcus radiodurans R1 = ATCC 13939 = DSM 20539 DR_A0066; Drosophila melanogaster CG17065; Escherichia coli K-12 nagA; Fusobacterium nucleatum subsp. nucleatum ATCC 25586 nagA; Macaca mulatta AMDHD2; Mus musculus Amdhd2; Mycobacterium tuberculosis H37Rv nagA; Pseudomonas aeruginosa PAO1 PA3758; Rattus norvegicus Amdhd2; Saccharolobus solfataricus P2 nagA; Streptomyces coelicolor A3(2) SCO4284; Thermotoga maritima MSB8 TM_0814
Leads to: step 8, step 9, step 5

Step 5. State transition
Equation: D-glucosamine-6-phosphate -> D-glucosamine-1-phosphate
Catalysed by: Phosphoglucosamine mutase
Where:
  Phosphoglucosamine mutase: family of Fusobacterium nucleatum subsp. nucleatum ATCC 25586 glmM
Leads to: step 6

Step 6. State transition
Equation: acetyl-CoA + D-glucosamine-1-phosphate -> N-acetylglucosamine-1-phosphate + CoA
Catalysed by: Glucosamine-1-phosphate acetyltransferase
Where:
  Glucosamine-1-phosphate acetyltransferase: family of Aquifex aeolicus VF5 glmU; Bacillus subtilis subsp. subtilis str. 168 glmU; Deinococcus radiodurans R1 = ATCC 13939 = DSM 20539 glmU; Fusobacterium nucleatum subsp. nucleatum ATCC 25586 glmU; Gloeobacter violaceus PCC 7421 glmU; Leptospira interrogans serovar Lai str. 56601 glmU; Rhodopirellula baltica SH 1 glmU; Streptomyces coelicolor A3(2) glmU; Thermotoga maritima MSB8 glmU
Leads to: step 7

Step 7. State transition
Equation: UTP + N-acetylglucosamine-1-phosphate -> UDP-N-acetyl-D-glucosamine + PPi
Catalysed by: N-acetylglucosamine-1-phosphate uridyltransferase
Where:
  N-acetylglucosamine-1-phosphate uridyltransferase: family of Aquifex aeolicus VF5 glmU; Bacillus subtilis subsp. subtilis str. 168 glmU; Deinococcus radiodurans R1 = ATCC 13939 = DSM 20539 glmU; Fusobacterium nucleatum subsp. nucleatum ATCC 25586 glmU; Pseudomonas aeruginosa PAO1 glmU; Synechocystis sp. PCC 6803 substr. Kazusa glmU; Thermotoga maritima MSB8 glmU

Step 8. State transition
Equation: H2O + D-glucosamine-6-phosphate -> NH3 + fructose-6-phosphate
Catalysed by: Glucosamine-6-phosphate deaminase
Where:
  Glucosamine-6-phosphate deaminase: family of Homo sapiens GNPDA2, GNPDA1; Bacillus subtilis subsp. subtilis str. 168 nagB, gamA; Bos taurus GNPDA1; Caenorhabditis elegans T03F6.3; Canis lupus familiaris GNPDA1; Drosophila melanogaster Oscillin; Escherichia coli K-12 agaI, yieK; Fusobacterium nucleatum subsp. nucleatum ATCC 25586 nagB; Gallus gallus GNPDA2; Giardia lamblia ATCC 50803 GL50803_0010829, GL50803_008245; Macaca mulatta GNPDA1; Monodelphis domestica F6R5T8, A0A5F8GQ13; Mus musculus Gnpda2, Gnpda1; Pan troglodytes GNPDA1, GNPDA2; Rattus norvegicus Gnpda2; Streptomyces coelicolor A3(2) nagB

Step 9. State transition
Equation: glutamine + D-glucosamine-6-phosphate -> glutamate + Fructose-6-phosphate
Catalysed by: Fructose-6-phosphate aminotransferase
Where:
  Fructose-6-phosphate aminotransferase: family of Homo sapiens GFPT2, GFPT1; Aquifex aeolicus VF5 glmS; Arabidopsis thaliana GFAT1; Bacillus subtilis subsp. subtilis str. 168 glmS; Caenorhabditis briggsae A0AAE9E8Y1; Caenorhabditis elegans gfat-1, gfat-2; Candida albicans SC5314 GFA1; Canis lupus familiaris GFPT2; Chlamydia trachomatis D/UW-3/CX glmS; Deinococcus radiodurans R1 = ATCC 13939 = DSM 20539 DR_A0154, glmS; Drosophila melanogaster Gfat1, Gfat2; Fusobacterium nucleatum subsp. nucleatum ATCC 25586 glmS; Gallus gallus GFPT1; Halobacterium salinarum NRC-1 glmS; Macaca mulatta GFPT2; Methanocaldococcus jannaschii DSM 2661 glmS; Methanosarcina acetivorans C2A glmS; Monodelphis domestica GFPT1, GFPT2; Mus musculus Gfpt2, Gfpt1; Mycobacterium tuberculosis H37Rv glmS; Ornithorhynchus anatinus GFPT2; Pan troglodytes GFPT2, GFPT1; Pseudomonas aeruginosa PAO1 PA3759, glmS; Pyrobaculum aerophilum str. IM2 glmS; Rattus norvegicus Gfpt2, Gfpt1; Saccharolobus solfataricus P2 glmS-1, glmS-2; Saccharomyces cerevisiae S288C GFA1, YMR085W; Schizosaccharomyces pombe 972h- SPBC12C2.11; Streptomyces coelicolor A3(2) glmS; Synechocystis sp. PCC 6803 substr. Kazusa glmS; Thermotoga maritima MSB8 TM_0813, glmS; Xenopus tropicalis gfpt1

Genes (6): AMDHD2, GFPT1, GFPT2, GNPDA1, GNPDA2, NPL

Name of the pathway: N-acetylglucosamine metabolism
PANTHER Pathway P02756

Amino sugars such as N-acetylglucosamine, N-acetylmannosamine and N-acetylneuraminic acid serve multiple roles in biology. In bacteria these amino sugars are components of the peptidoglycan layer and outer membrane lipopolysaccharide layer of bacteria cell walls. They also can serve as a source of carbon and nitrogen for energy production.
Website=www.biocyc.org/Ecoli/Pathways/
Reference: Voet and Voet (textbook) Biochemistry